Pathway figure: Benefits and obstacles to cell therapy in neonates: The INCuBAToR (Innovative Neonatal Cellular Therapy for Bronchopulmonary Dysplasia: Accelerating Translation of Research)
Paper: Benefits and obstacles to cell therapy in neonates: The INCuBAToR (Innovative Neonatal Cellular Therapy for Bronchopulmonary Dysplasia: Accelerating Translation of Research). Bernard Thébaud, et al. Stem Cells Transl Med. 2021 Jul;10(7):968-975. PMC8235145, F1

Caption: The INCuBAToR (Innovative Neonatal Cellular Therapy for BPD: Accelerating Translation of Research) for the successful clinical translation of cell‐based therapies in neonates. The classical pathway to clinical translation includes the preclinical stage of discovery, exploratory, and confirmatory studies that provide the biological plausibility for the use of a novel therapy for a given disease and the rationale for initiating clinical trials. Numerous clinical trials fail because of shortcomings in the preclinical stages and/or lack of integration of critical information into clinical trial design. The INCuBAToR is designed to mitigate the risk of translating cell therapies into the clinic by providing an evidence‐based approach through the following. A, Preclinical and clinical systematic reviews and meta‐analyses to evaluate, synthesize, and quantitatively assess the best available evidence and identify knowledge gaps. B, Integrated knowledge translation to engage pertinent stakeholders, including patients, parents, physicians, nurses, and regulatory agencies, to identify opportunities and barriers in clinical trial implementation. C, Early economic evaluation to establish a “headroom analysis” for early determination of the potential value of the cell therapy. D, Retrospective cohort studies to estimate sample size, adverse events, and understanding of current patterns of care; this information can then be further refined by prospective observational cohort studies to provide “real world, real time” evidence to ensure feasibility and ultimately success of the clinical translation
